Relations of Homo sapiens DOK2 in Comparative Toxicogenomics Database, through Pathway Commons

DOK2 is affected by S-(1,2-dichlorovinyl)-L-cysteine [PMID 35811015]; aflatoxin B1 [PMID 27153756]; all-trans-retinoic acid [PMID 15498508, 33167477]; benzo[a]pyrene [PMID 27901495]; bisphenol A [PMID 31601247]; cisplatin [PMID 27594783]; diuron [PMID 35967413]; fulvestrant [PMID 31601247]; lipopolysaccharide [PMID 35811015]; nickel atom [PMID 25583101]; sodium arsenite [PMID 25879800]; tamibarotene [PMID 15498508]; valproic acid [PMID 29154799].